Pathway figure: Signaling pathway of focal adhesion
Paper: Exploration of molecular pathways mediating electric field-directed Schwann cell migration by RNA-Seq. Li Yao, et al. J Cell Physiol. ;230(7):1515-1524. PMC4532404, F7
Text mining of the figure suggests these Homo sapiens genes: RHOA, VASP, ILK, PTEN, FYN, CRK, SHE, BAD

Caption: Signaling pathway of focal adhesion. Red-color-labeled boxes show down-regulated genes. Blue-color-labeled boxes indicate up-regulated genes. Purple-color-labeled boxes contain both up- and down-regulated genes.
